A KEGG ortholog group

Pathways:
Biofilm formation - Pseudomonas aeruginosa (map02025)

This ortholog is polysaccharide biosynthesis protein PelG.
KEGG ortholog K21012
Symbol: pelG

Genes in model organisms:
Pseudomonas aeruginosa PAO1: pelG

Cross-references:
COG: COG4267

References:
Friedman L and Kolter R. Genes involved in matrix formation in Pseudomonas aeruginosa PA14 biofilms. Mol Microbiol 51:675-90 (2004) doi:10.1046/j.1365-2958.2003.03877.x
